Module: Zeaxanthin biosynthesis, lycopene => beta-carotene => zeaxanthin
KEGG module M01045
Class: Pathway modules > Biosynthesis of terpenoids and polyketides > Terpenoid biosynthesis

[Reaction steps]
1) Lycopene => gamma-Carotene. Lycopene <=> gamma-Carotene (R05341, EC 5.5.1.19); catalysed by lycopene beta-cyclase (lcyB, crtL1, K06443), lycopene cyclase CruA (cruA, K14605), lycopene cyclase CruP (cruP, K14606), lycopene beta-cyclase (crtY, K22502). Genes: Arabidopsis LYC.
2) gamma-Carotene => beta-Carotene. gamma-Carotene <=> beta-Carotene (R03824, EC 5.5.1.19); catalysed by lycopene beta-cyclase (lcyB, crtL1, K06443), lycopene cyclase CruA (cruA, K14605), lycopene cyclase CruP (cruP, K14606), lycopene beta-cyclase (crtY, K22502). Genes: Arabidopsis LYC.
3) beta-Carotene => beta-Cryptoxanthin. beta-Carotene + 2 Reduced ferredoxin + H+ + Oxygen <=> beta-Cryptoxanthin + 2 Oxidized ferredoxin + H2O (R07558, EC 1.14.15.24, 1.14.13.-, 1.14.-.-); catalysed by beta-carotene hydroxylase (crtR, K02294), beta-carotene 3-hydroxylase (crtZ, K15746), beta-ring hydroxylase (LUT5, CYP97A3, K15747), beta-carotene 3-hydroxylase (CYP175A, K22492). Genes: Arabidopsis BETA-OHASE_1, BETA-OHASE_2, CYP97A3.
4) beta-Cryptoxanthin => Zeaxanthin. beta-Cryptoxanthin + 2 Reduced ferredoxin + H+ + Oxygen <=> Zeaxanthin + 2 Oxidized ferredoxin + H2O (R07559, EC 1.14.15.24, 1.14.13.-, 1.14.-.-); catalysed by beta-carotene hydroxylase (crtR, K02294), beta-carotene 3-hydroxylase (crtZ, K15746), beta-ring hydroxylase (LUT5, CYP97A3, K15747), beta-carotene 3-hydroxylase (CYP175A, K22492). Genes: Arabidopsis BETA-OHASE_1, BETA-OHASE_2, CYP97A3.

[Required orthologs, block by block]
1) lycopene beta-cyclase (lcyB, crtL1, K06443) or lycopene beta-cyclase (crtY, K22502) or lycopene cyclase CruA (cruA, K14605) or lycopene cyclase CruP (cruP, K14606)
2) beta-carotene hydroxylase (crtR, K02294) or beta-ring hydroxylase (LUT5, CYP97A3, K15747) or beta-carotene 3-hydroxylase (crtZ, K15746) or beta-carotene 3-hydroxylase (CYP175A, K22492)

[Logical definition]
(K06443,K22502,K14605,K14606) (K02294,K15747,K15746,K22492)

[Organisms with the complete set]
* 944 genomes: Bacteria 761, Plants 177, Other 5, Protists 1
* Including Arabidopsis thaliana (thale cress)

[Pathways]
* Carotenoid biosynthesis (map00906)
* Metabolic pathways (map01100)
* Biosynthesis of secondary metabolites (map01110)

[References]
* Takaichi S and Mochimaru M. Carotenoids and carotenogenesis in cyanobacteria: unique ketocarotenoids and carotenoid glycosides. Cell Mol Life Sci 64:2607-19 (2007) doi:10.1007/s00018-007-7190-z
